MNXR191395: 2-heptyl-4(1H)-quinolone,NADH:oxygen oxidoreductase (3-hydroxylating)

Reaction: NADH (MNXM10) + 2-heptyl-4(1H)-quinolone (MNXM1364574) + H(+) (MNXM1) + O2 (MNXM735438) = 2-heptyl-3-hydroxy-4(1H)-quinolone (MNXM14242) + NAD(+) (MNXM8) + H2O (WATER)
Mass and charge balanced.
Compounds:
- NADH (MNXM10; chebi:57945), C21H27N7O14P2, charge -2, SMILES NC(=O)C1=CN([C@@H]2O[C@H](COP(=O)([O-])OP(=O)([O-])OC[C@H]3O[C@@H](N4C=NC5=C4N=CN=C5N)[C@H](O)[C@@H]3O)[C@@H](O)[C@H]2O)C=CC1
- 2-heptyl-4(1H)-quinolone (MNXM1364574; chebi:62219), C16H21NO, charge 0, SMILES CCCCCCCC1=CC(=O)C2=CC=CC=C2N1
- H(+) (MNXM1; mnx:PROTON), H, charge 1, SMILES [H+]
- O2 (MNXM735438; chebi:15379), O2, charge 0, SMILES O=O
- 2-heptyl-3-hydroxy-4(1H)-quinolone (MNXM14242; chebi:29472), C16H21NO2, charge 0, SMILES CCCCCCCC1=C(O)C(=O)C2=C(C=CC=C2)N1
- NAD(+) (MNXM8; chebi:57540), C21H26N7O14P2, charge -1, SMILES NC(=O)C1=CC=C[N+]([C@@H]2O[C@H](COP(=O)([O-])OP(=O)([O-])OC[C@H]3O[C@@H](N4C=NC5=C4N=CN=C5N)[C@H](O)[C@@H]3O)[C@@H](O)[C@H]2O)=C1
- H2O (WATER; mnx:WATER), H2O, charge 0, SMILES [H]O[H]
EC numbers: 1.14.13.182 (2-heptyl-3-hydroxy-4(1H)-quinolone synthase)

The same reaction in each source database:
- KEGG R10467 (2-heptyl-4(1H)-quinolone,NADH:oxygen oxidoreductase (3-hydroxylating)): 2-Heptyl-4(1H)-quinolone + NADH + H+ + Oxygen <=> 2-Heptyl-3-hydroxy-quinolone + NAD+ + H2O
- Rhea 37871: 2-heptyl-4(1H)-quinolone + NADH + O2 + H(+) = 2-heptyl-3-hydroxy-4(1H)-quinolone + NAD(+) + H2O
- ModelSEED rxn22189 (2-heptyl-3-hydroxy-4(1H)-quinolone synthase; 2-heptyl-4(1H)-quinolone,NADH:oxygen oxidoreductase (3-hydroxylating); RXN-11849.c): NADH + O2 + H+ + 2-heptyl-4(1H)-quinolone = H2O + NAD + 2-Heptyl-3-hydroxy-quinolone
